A compound

Properties:
  Formula: C15H20O8
  Exact mass: 328.1158
  Mol weight: 328.31

Reactions:
  Tropine + this compound <=> Littorine + D-Glucose (R08432, EC 2.4.1.400, 2.3.1.-)
  Phenyllactate + UDP-glucose <=> this compound + UDP (R12916, EC 2.4.1.399, 2.4.1.-)

Pathways:
  Tropane, piperidine and pyridine alkaloid biosynthesis (map00960)
  Biosynthesis of secondary metabolites (map01110)

The compound described above: Phenyllactylglucose
KEGG compound C22430

Cross-references:
  PubChem: 497619789
  ChEBI: 234340
